Enzyme: CDKN3
Organism: Homo sapiens
Modification: dephosphorylation
Protein name: Cyclin-dependent kinase inhibitor 3

Substrates and sites (the sources may list a subunit or partner of the modifying enzyme):
CDK2: Thr160 [DEPOD, SIGNOR; PMID 11463386, 15530371, 7569954]